Curated lipid reactions of one Saccharomyces cerevisiae S288c enzyme (SwissLipids):

1. 1,2-diacyl-sn-glycerol + CDP-N-methylethanolamine => CMP(2-) + 1,2-diacyl-sn-glycero-3-phospho-N-methylethanolamine + H+ (RHEA:33772)
2. 1,2-diacyl-sn-glycerol + CDP-N,N-dimethylethanolamine => CMP(2-) + H+ + 1,2-diacyl-sn-glycero-3-phospho-N,N-dimethylethanolamine (RHEA:33776)
3. 1,2-dioleoylglycerol + CDP-choline => 1,2-di-(9Z-octadecenoyl)-sn-glycero-3-phosphocholine + CMP(2-) + H+ (RHEA:44289)
4. 1,2-dioleoylglycerol + CDP-ethanolamine => CMP(2-) + 1,2-di-(9Z-octadecenoyl)-sn-glycero-3-phosphoethanolamine + H+ (RHEA:44293)

Name of this entry: EPT1 (Choline/ethanolaminephosphotransferase 1, P22140), Saccharomyces cerevisiae S288c.